MNXR175381: CYT-ACC-RXN.c

Reaction: a reduced two electron carrier (MNXM36) + Cytochromes-B (MNXM507437) = Cytochromes-B-Reduced (MNXM726612) + Acceptor (MNXM8975)
Not balanced or not checked.
Compounds:
- a reduced two electron carrier (MNXM36; metacycM:Donor-H2), H4*, charge 0, SMILES [H][*]([H])([H])[H]
- Cytochromes-B (MNXM507437; seedM:cpd26780), C34H30FeN4O4*, charge 0, SMILES [*][Fe]123N4C5=CC6=C(C=C)C(C)=C(C=C7C(C)=C(CCC(=O)[O-])C(=[N+]71)[CH+]C1=C(CCC(=O)[O-])C(C)=C(C=C4C(C=C)=C5C)N12)N63
- Cytochromes-B-Reduced (MNXM726612; seedM:cpd26781), C34H30FeN4O4*, charge -2, SMILES [*][Fe-2]123N4C5=CC6=C(C=C)C(C)=C(C=C7C(C)=C(CCC(=O)[O-])C(=[N+]71)[CH+]C1=C(CCC(=O)[O-])C(C)=C(C=C4C(C=C)=C5C)N12)N63
- Acceptor (MNXM8975; keggC:C00028)

The same reaction in each source database:
- ModelSEED rxn19352 (CYT-ACC-RXN.c): Acceptor + Cytochromes-B-Reduced = Cytochromes-B + Donor-H2
